Organism: Pseudomonas aeruginosa PAO1
Source: Abasy Atlas

Activated targets (1):
- rsmZ (PA3621.1), regulatory RNA RsmZ: strong evidence

Regulon: PA2780 regulon
Regulator gene: hypothetical protein
